Organism: Vibrio salmonicida LFI1238
Source: RegPrecise 3
Regulator type: RNA regulatory element
Size: 2 genes in 1 operons
Method: comparative genomics reconstruction; positions are relative to the first gene's start codon

Regulated operons:
Operon rplJ-rplL
  Element: TTTGATTAAATAGTC... at -178 (score 20.5)
  rplJ (VSAL_I2868): LSU ribosomal protein L10p (P0)
  rplL (VSAL_I2867): LSU ribosomal protein L7/L12 (P1/P2)

Regulon: L10_leader regulon
Biological process: Ribosome biogenesis
Regulator family: RF00557
Regulog: L10_leader - Vibrionales
